Organism: Pelodictyon phaeoclathratiforme BU-1
Source: RegPrecise 3
Regulator type: Transcription factor
Regulation mode: repressor
Size: 2 genes in 1 operons
Method: comparative genomics reconstruction; positions are relative to the first gene's start codon

Regulated operons:
- groS-groL. Site: TTAGCACTCGACTCTGTTGAGTGCTAA at -97 (score 7.6). Genes: groS (Ppha_0833): Heat shock protein 60 family co-chaperone GroES; groL (Ppha_0834): Heat shock protein 60 family chaperone GroEL.

Regulon: HrcA regulon
Biological process: Heat shock response
Effector: Heat shock
Regulator family: HrcA
Regulator locus tag: Ppha_1086
Regulog: HrcA - Chlorobiales
